Binding to voltage-gated sodium channel
Key event 1353, AOP-Wiki

Level of organisation: Molecular
Cell type: eukaryotic cell
Organ: cell layer
Component: process voltage-gated sodium channel activity (GO:0005248), action disrupted
Upstream events: Treat, carbamazepine
Downstream events: Disruption of sodium channel gating kinetics
Taxa (evidence): mouse (high), rat (high), human (high)
Life stages: All life stages (high)
Sex: Male (high), Female (high)

Part of:
- Molecular events lead to epilepsy (AOP 215, as key event)
- presynaptic neuron 1 activation to epilepsy (AOP 230, as key event)
- Binding to voltage gate sodium channels during development leads to cognitive impairment (AOP 442, as molecular initiating event)
- Inhibition of voltage-gated sodium channels leading to decreased cognition (AOP 489, as molecular initiating event)

How it works:
Due to their critical role in neuronal function, sodium channels are known molecular targets of neurotoxins and neurotoxicants (Caterall et al., 2012; Wakeling et al., 2012). The essentiality of sodium channels in nerve conduction comes from classic literature on tetrodotoxin (TTX). TTX is a sodium channel blocker that inhibits the firing of action potentials in neurons by binding to the voltage-gated sodium channels (VGSC/NaV) in nerve cell membranes. This action blocks the passage of sodium ions into the neuron, ions responsible for the rising phase of an action potential (AP). There is strong evidence implicating a similar TTX-like of pyrethroid insecticides on VGSC. This block of VGSC is supported by an extensive body of literature on the action of pyrethroid insecticides on mammalian sodium channels. Binding studies using radioactive pyrethroid demonstrated specific binding of the pyrethroid to rat brain VGSC α subunits (Trainer et al., 1997).
Ion channels are integral membrane proteins that are critical for neuronal function. They form "pores" in the plasma membrane that allow certain ions to travel across the membrane along their electrochemical gradient. Ion channels that open in response to a change in membrane voltage potential are called ‘voltage-gated’ ion channels. Channels that open in response to binding using a chemical signal or molecule are ‘ligand-gated’ ion channels. In neurons, ion channels of both types are essential for chemical communication between cells, i.e., synaptic transmission. Ion channels also function to maintain membrane potential and initiate AP to propagate electrical impulses. VGSC are therefore responsible for AP initiation and propagation in most excitable cells, including nerve, muscle and neuroendocrine cell types. It is important to note that functional VGSC are present in both grey and white matter in the brain. Approximately 50% of white matter oligodendrocyte precursor cells receive synaptic inputs and can produce trains of VGSC-dependent APs (Fields, 2008). VGSC are also present on microglia where they contribute to the release of major pro-inflammatory cytokines (Hossain et al., 2017).
Mammalian VGSC are composed of one α and two β subunits. Ten separate α subunits (Ogata and Ohishi, 2002) and four different β subunits (Isom, 2002) have been identified and are expressed in tissue-, region- and time- specific manners. The diverse functional roles of VGSCs depend on the numerous potential combinations of α and β subunits (Ogata and Ohishi, 2002). The type of VGSCs expressed in different cell types and regions, their sensitivity and their functional role, all contribute to the manifestation of toxicity and age-dependent sensitivity, of chemicals acting at this site.

How it is measured or detected:
Interaction of compounds with VGSC can be measured directly with radioligand binding (Trainer et al 1997), while the expression and localization of VGSC on different cell types can be assessed using immunohistochemical methods. The following discussion focuses on interactions between VGSC and pyrethroids, but similar data exist for other compounds that bind to VGSC. Several other approaches provide indirect evidence of interactions of chemicals with VGSC. The published literature contains hundreds of reports identifying point mutations in VGSC that alter both the effects on the channel as well as the sensitivity to pyrethroid toxicity. Both increased and decreased modification of the insect and mammalian VGSC by pyrethroids have been demonstrated, specific action dependent on the location and type of point mutations (e.g. Vais et al., 2000; 2001). Finally, the demonstration of stereo-specific effects of the pyrethroids on binding (Soderlund 1985; Brown et al., 1988) as well as electrophysiological responses (Narahashi 1982; Narahashi1996; Narahashi., 2000; Narahashi., 2002) also supports interaction of VGSC and pyrethroids. A model for binding of pyrethroids in insect VGSC has been developed (O’Reilly et al., 2006). Together, these observations provide strong evidence of pyrethroid binding to VGSC (for additional review, see Field et al 2017).

Taxonomic applicability:
VGSCs are present in many different cell types of the nervous system (NS), including neurons, oligodendrocytes, Schwann cells (Baker, 2002; Jessen and Mirsky, 2005; Ritche, 1992; Chiu, 1991) and microglia (Jung et al., 2013; Black and Waxman reviewed in Hossain et al., 2017; Paez et al., 2009; Berret et al., 2017).
Moreover, every cell within living organisms actively maintains a low intracellular sodium concentration that is 10–12 times lower than the extracellular concentration. The cells then utilize this transmembrane sodium concentration gradient as a driving force to produce electrical signals, and if the driving force is sufficiently strong, an AP is produced. The protein family comprising VGSC (Navs) is essential for such signaling and enables cells to change their electrical status in a regenerative manner and to rapidly communicate with one another. The existence of VGSC was first predicted from studies of electrical activity in squid giant axon and later identified through molecular studies in the electric eel. Since then, these proteins have been observed in organisms ranging from bacteria to humans (Chaihne, 2018).
Sodium channels consist of highly processed α subunit, which is approximately 260 kDa, associated with auxiliary β subunits of 33–39 kDa. Sodium channels in the adult CNS and heart contain a mixture of β1–β4 subunits, while sodium channels in adult skeletal muscle have only the β1 subunit. Nine different VGSC have been identified using electrophysiological recording, biochemical purification, and cloning (Catterall, 2007; Catterall, 2012).
Nomenclature of the different sodium channel alpha (pore-forming) subunits is based on a numerical system to define subfamilies and subtypes based on similarities between the amino acid sequences of the channels. In this nomenclature system, the name of an individual channel consists of the chemical symbol of the principal permeating ion (Na) with the principal physiological regulator (voltage) indicated as a subscript (Nav). The number following the subscript indicates the gene subfamily (currently only Nav 1), and the number following the full point identifies the specific channel isoform (e.g. Nav 1.1). This last number has been assigned according to the approximate order in which each gene was identified. Splice variants of each family member are identified by lower-case letters following the numbers (e.g. Nav 1.1a). (Catterall, 2012).
In mammals, numerous neuronal VGSC are expressed in the adult and developing brain. Evidence from mutation and knockout animal models demonstrates that perturbation of VGSC function during development impairs nervous system structure and function, disrupts muscle function, pain reception, and cardiac rhythm (Chahine, 2018). VGSCs show complex regional and temporal ontogeny in mammals. Table 1, from Shafer et al., 2005 provides an overview about the alpha subunits and their developmental and tissue expression pattern. Pyrethroid interactions with Nav1.1 (James et al., 2017), Nav1.3 (Meacham et al., 2008; Tan and Soderlund 2009), Nav1.6 (Tan and Soderlund, 2010), Nav1.7 (Tan and Soderlund, 2011) and Nav1.9 (Nutter and Cooper, 2014; Bothe et al., 2021) channels.
ß1b and ß3 expression is high during prenatal and early postnatal period in nervous system mammals, followed by increased expression of ß1, ß2 and ß4 in the first postnatal week which then persists through adulthood. While different cell types in the brain express different ß subunits, the ß1 subunit is ubiquitously expressed with moderate heterogeneity. Its subcellular localization provides specific functionalities, e.g. high density of ß1 at the nodes of Ranvier modulates surface expression and gating of the VGSCα subunit while in the paranodal region ß1 mediates axonal-glial cell adhesion. The ß2 protein shares some similar expression pattern with ß1 and appears to provide responsiveness to inflammatory and neuropathic pain in the peripheral nervous system (PNS). In contrast ß3 mRNA and protein are expressed ubiquitously thought the developing CNS and in adult mice it is greatly reduced except for some structures like the hippocampus. This differs in human brain, where ß3 remains highly expressed throughout adulthood. The expression profile of ß4 is mostly restricted among the ß subunits, and often related to neurons with spontaneous or burst firing APs. Finally, β subunits are also expressed in various glia where they may function as cell adhesion guides and cues for neurodevelopment, including coordinating neurite outgrowth, axonal fasciculation, and neuronal migration (Hull et Isom 2018). Importantly, co-expression of β subunits with the α subunit modulates the function of the α subunit and can influence the binding of various ligands to the α subunit (Tan et al., 2011). In general, embryonically expressed forms of VGSCs are replaced by expression of adult forms as neurodevelopment proceeds.
Due to this complex ontogeny of VGSCs it is currently not possible to specify which VGSCs subtypes and which developmental stages are particularly essential and thus important for this AOP.

References:
Baker MD, 2002. Electrophysiology of mammalian Schwann cells. Progress in Biophysics and Molecular Biology, 78(2–3), 83–103. https://doi.org/10.1016/S0079–6107(02)00007-X
Berret E, Barron T, Xu J, Debner E, Kim EJ and Kim JH, 2017. Oligodendroglial excitability mediated by glutamatergic inputs and Nav1.2 activation. Nature Communications, 8(1), 1–15. https://doi.org/10.1038/s41467–017–00688–0
Black JA and Waxman SG, 2012. Sodium channels and microglial function. Experimental Neurology, 234(2), 302–315. https://doi.org/10.1016/j.expneurol.2011.09.030
Bothe SN and Lampert A,2021. The insecticide deltamethrin enhances sodium channel slow inactivation of human Nav1.9, Nav1.8 and Nav1.7. Toxicol Appl Pharmacol. 428,115676.https://doi.org/10.1016/j.taap.2021.115676
Brown GB, Gaupp JE and Olsen RW, 1988. Pyrethroid insecticides: stereospecific allosteric interaction with the batrachotoxinin-A benzoate binding site of mammalian voltage-sensitive sodium channels. Molecular Pharmacology.34(1),54-9.
Catterall WA, 2012. Voltage‐gated sodium channels at 60: structure, function and pathophysiology. Journal of Physiology, 590(11), 2577–2589. https://doi.org/10.1113/jphysiol.2011.224204
Catterall WA, Cestèle S, Yarov-Yarovoy V, Frank HY, Konoki K and Scheuer T, 2007. Voltage-gated ion channels and gating modifier toxins. Toxicon, 49(2), 124–141. doi: 10.1016/j.toxicon.2006.09.022
Chahine M (ed.), 2018. Voltage-gated Sodium Channels: Structure, Function and Channelopathies.246. Springer.
Chiu SY, 1991. Functions and distribution of voltage‐gated sodium and potassium channels in mammalian Schwann cells. Glia, 4(6), 541–558. https://doi.org/10.1002/glia.440040602
EFSA PPR Panel (EFSA Panel on Plant Protection Products and their Residues), Hernández-Jerez A, Adriaanse P, Aldrich A, Berny P, Coja T, Duquesne S, Focks A, Marinovich M, Millet M, Pelkonen O, Pieper S, Tiktak A, Topping C, Widenfalk A, Wilks M, Wolterink G, Crofton K, Hougaard Bennekou S, Paparella M and Tzoulaki I, 2021. Scientific Opinion on the development of Integrated Approaches to Testing and Assessment (IATA) case studies on developmental neurotoxicity (DNT) risk assessment. EFSA Journal 2021;19(6):6599, 63 pp. https://doi.org/10.2903/j.efsa.2021.6599
Field LM, Emyr Davies TG, O'Reilly AO, Williamson MS and Wallace BA,2017. Voltage-gated sodium channels as targets for pyrethroid insecticides. Eur Biophysics Journal. 46(7):675-679. https://doi.org/10.1007/s00249-016-1195-1
Fields RD, 2008. Oligodendrocytes changing the rules: action potentials in glia and oligodendrocytes controlling action potentials. The Neuroscientist, 14(6), 540–543. https://doi.org/10.1177/1073858408320294
Hossain MM, Liu J and Richardson JR, 2017. Pyrethroid insecticides directly activate microglia through interaction with voltage-gated sodium channels. Toxicological Sciences, 155(1), 112–123. Oxford Academic, https://doi.org/10.1093/toxsci/kfw187
Hull JM, Isom LL,2018. Voltage-gated sodium channel β subunits: The power outside the pore in brain development and disease. Neuropharmacology,132:43-57. https://doi.org/10.1016/j.neuropharm.2017.09.018
Isom LL, 2002. β subunits: Players in neuronal hyperexcitability? Novartis Found Symp. 2002; 241:124-38; discussion 138-43, 226-32.
James TF, Nenov MN, Tapia CM, Lecchi M, Koshy S, Green TA and Laezza F, 2017. Consequences of acute Nav1.1 exposure to deltamethrin. Neurotoxicology, 60:150-160. https://doi.org/10.1016/j.neuro.2016.12.005
Jessen KR and Mirsky R, 2005. The origin and development of glial cells in peripheral nerves. Nature Reviews in Neuroscience, 6, 671–682. https://doi.org/10.1038/nrn1746
Jung GY, Lee JY, Rhim H, Oh TH and Yune TY, 2013. An increase in voltage‐gated sodium channel current elicits microglial activation followed inflammatory responses in vitro and in vivo after spinal cord injury. Glia, 61(11), 1807–1821. https://doi.org/10.1002/glia.22559
Meacham CA, Brodfuehrer PD, Watkins JA and Shafer TJ,2008. Developmentally regulated sodium channel subunits are differentially sensitive to alpha-cyano containing pyrethroids. Toxicology and Applied Pharmacology,231(3):273-81. https://doi.org/10.1016/j.taap.2008.04.017
Narahashi T, 1996. Neuronal ion channels as the target sites of insecticides. Pharmacology and Toxicology, 79(1), 1–14.
Narahashi T, 2000. Neuroreceptors and ion channels as the basis for drug action: past, present, and future. J Pharmacol Exp Ther, 294, 1–26.
Narahashi T,1982. Cellular and molecular mechanisms of action of insecticides: neurophysiological approach. Neurobehavioral toxicology and teratology,4(6),753-8.
Narahashi T. 2002. Nerve membrane ion channels as the target site of insecticides. Mini Rev Med Chem. Aug;2(4):419-32.
Nutter TJ and Cooper BY, 2014. Persistent modification of Nav1.9 following chronic exposure to insecticides and pyridostigmine bromide. Toxicology and Applied Pharmacolocy,277(3),298-309. https://doi.org/10.1016/j.taap.2014.04.005
OECD, 2022. Case study for the integration of in vitro data in the developmental neurotoxicity hazard identification and characterisation using deltamethrin as a prototype chemical; Series on Testing and Assessment No. 362. Available at: https://one.oecd.org/document/env/cbc/mono(2022)24/en/pdf
OECD, 2023. Initial Recommendations on Evaluation of Data from the Developmental Neurotoxicity (DNT) In-Vitro Testing Battery; Series on Testing and Assessment No. 377. Available at: https://one.oecd.org/document/ENV/CBC/MONO(2023)13/en/pdf
Ogata N and Ohishi Y, 2002. Molecular diversity of structure and function of the voltage-gated Na+ channels. Japanese Journal of Pharmacology, 88(4), 365–377. https://doi.org/10.1254/jjp.88.365
O'Reilly AO, Khambay BP, Williamson MS, Field LM, Wallace BA and Davies TG,2006. Modelling insecticide-binding sites in the voltage-gated sodium channel. Biochemical Journal.396(2):255-63. https://doi.org/10.1042/BJ20051925
Paez PM, Fulton D, Colwell CS and Campagnoni AT, 2009. Voltage‐operated Ca2+ and Na+ channels in the oligodendrocyte lineage. Journal of Neuroscience Research, 87(15), 3259–3266. https://doi.org/10.1002/jnr.21938
Ritchie JM, 1992. Voltage-gated ion channels in Schwann cells and glia. Trends in Neurosciences, 15(9), 345–351. https://doi.org/10.1016/0166–2236(92)90052-A
Soderlund DM,1985. Pyrethroid-receptor interactions: stereospecific binding and effects on sodium channels in mouse brain preparations. Neurotoxicology. 1985 Summer;6(2):35-46.
Tan J, Choi JS and Soderlund DM, 2011. Coexpression with Auxiliary β Subunits Modulates the Action of Tefluthrin on Rat Na(v)1.6 and Na(v)1.3 Sodium Channels. Pesticide Biochemistry and Physiology,101(3),256-264. https://doi.org/10.1016/j.pestbp.2011.10.003
Tan J, Soderlund DM, 2011. Actions of Tefluthrin on Rat Na(v)1.7 Voltage-Gated Sodium Channels Expressed in Xenopus Oocytes. Pestic Biochem Physiol,101(1):21-26. https://doi.org/10.1016/j.pestbp.2011.06.001
Tan J, Soderlund DM, 2009. Human and rat Nav1.3 voltage-gated sodium channels differ in inactivation properties and sensitivity to the pyrethroid insecticide tefluthrin. Neurotoxicology,30(1),81-9. doi: 10.1016/j.neuro.2008.10.008.
Tan J, Soderlund DM, 2010. Divergent actions of the pyrethroid insecticides S-bioallethrin, tefluthrin, and deltamethrin on rat Na(v)1.6 sodium channels. Toxicology and Applied Pharmacology,247(3),229-37. https://doi.org/10.1016/j.taap.2010.07.001
Trainer VL, McPhee JC, Boutelet-Bochan H, Baker C, Scheuer T, Babin D,and Catterall WA, 1997. High affinity binding of pyrethroids to the α subunit of brain sodium channels. Molecular Pharmacology, 51(4), 651–657. doi: https://doi.org/10.1124/mol.51.4.651
Vais H, Atkinson S, Eldursi N, Devonshire AL, Williamson MS and Usherwood PN,2000. A single amino acid change makes a rat neuronal sodium channel highly sensitive to pyrethroid insecticides. FEBS Lett,470(2):135-8.https://doi.org/10.1016/S0014-5793(00)01305-3
Vais H, Williamson MS, Devonshire AL, and Usherwood PN, 2001. The molecular interactions of pyrethroid insecticides with insect and mammalian sodium channels. Pest Management Science ,57(10),877-88. https://doi.org/10.1002/ps.392
Wakeling EN, Neal AP and Atchison WD, 2012. Pyrethroids and their effects on ion channels. Pesticides—Advances in Chemical and Botanical Pesticides. Rijeka, Croatia: InTech, pp. 39–66. Available at: http://dx.doi.org/10.5772/50330.